Reaction: 19-Hydroxytabersonine <=> Horhammericine
KEGG reaction R05871

## Equation
19-Hydroxytabersonine <=> Horhammericine

## Compounds
* 19-Hydroxytabersonine (C11642, C21H24N2O3)
* Horhammericine (C11677, C21H24N2O4)

## Substrate-product pairs
* 19-Hydroxytabersonine / Horhammericine (RC01642)

## Pathways
* Indole alkaloid biosynthesis (map00901)

## Comment
* unclear reaction
